DNA polymerase III, beta sliding clamp processivity factor complex
Organism: Escherichia coli K-12
Complex Portal accession: CPX-1927
Also called: beta sliding clamp processivity factor; processivity factor; beta processivity factor; sliding beta-clamp; sliding clamp; beta clamp
Assembly: Homodimer

Loaded onto DNA at the replication fork by the clamp loader complex (CPX-1926) and tethers the DNA polymerase III (CPX-1925) to DNA. At least 3 beta homodimers seem to be present at each replications folk; two are tethered to the two active polymerase core subcomplexes while a third appears to be a little further away, possibly still attached to the end of an Okasaki fragment prior to primer removal and ligation of the gap.

Properties: Ring-shaped head-to-tail homodimer. One homodimer interacts with the alpha subunit of each DNA polymerase III core subcomplex (CPX-1925) and with the delta subunit of the clamp loader complex (CPX-1926).

Gene Ontology: DNA strand elongation involved in DNA replication (GO:0006271); DNA polymerase III, beta sliding clamp processivity factor complex (GO:0044775); double-stranded DNA binding (GO:0003690); single-stranded DNA binding (GO:0003697); DNA polymerase processivity factor activity (GO:0030337); DNA replication (GO:0006260)

Components:
- dnaN (Beta sliding clamp, UniProt P0A988), 2 copies

PDB structures: 2pol, 1jql, 1jqj
Evidence: physical interaction evidence used in manual assertion (ECO:0000353); intact:EBI-6421487
References: PMID 20413500